Organism: Homo sapiens

## Function
Directs the termination of nascent peptide synthesis (translation) in response to the termination codons UAA, UAG and UGA

Enzyme or complex: eRF1-eRF3-GTP-Mg(2+) complex (Eukaryotic peptide chain release factor subunit 1, ETF1, UniProt P62495)